Pathway: dimethylallyl diphosphate biosynthesis
Organism: Fusobacterium nucleatum subsp. nucleatum (strain ATCC 25586 / DSM 15643 / BCRC 10681 / CIP 101130 / JCM 8532 / KCTC 2640 / LMG 13131 / VPI 4355)

Class: Isoprenoid biosynthesis

Sub-pathway: dimethylallyl diphosphate from (2E)-4-hydroxy-3-methylbutenyl diphosphate
Step 1 of 1: 4-hydroxy-3-methylbut-2-enyl diphosphate reductase, gene ispH (FN1781), UniProt Q8RI52, EC 1.17.7.4
  isopentenyl diphosphate + 2 oxidized [2Fe-2S]-[ferredoxin] + H2O = (2E)-4-hydroxy-3-methylbut-2-enyl diphosphate + 2 reduced [2Fe-2S]-[ferredoxin] + 2 H(+) [RHEA:24488]
  dimethylallyl diphosphate + 2 oxidized [2Fe-2S]-[ferredoxin] + H2O = (2E)-4-hydroxy-3-methylbut-2-enyl diphosphate + 2 reduced [2Fe-2S]-[ferredoxin] + 2 H(+) [RHEA:24825]
  Cofactors: [4Fe-4S] cluster
  Evidence for the pathway: by sequence model
